Biotin biosynthesis in Methylobacterium nodulans (strain LMG 21967 / CNCM I-2342 / ORS 2060)

Class: Cofactor biosynthesis

Member: 8-amino-7-oxononanoate synthase, gene Mnod_6357, UniProt B8IBW2, EC 2.3.1.47
  6-carboxyhexanoyl-[ACP] + L-alanine + H(+) = (8S)-8-amino-7-oxononanoate + holo-[ACP] + CO2 [RHEA:42288]
  Cofactors: pyridoxal 5'-phosphate
  Function: Catalyzes the decarboxylative condensation of pimeloyl-[acyl-carrier protein] and L-alanine to produce 8-amino-7-oxononanoate (AON), [acyl-carrier protein], and carbon dioxide.

Sub-pathway: biotin from 7,8-diaminononanoate
Step 1 of 2: ATP-dependent dethiobiotin synthetase BioD, gene bioD (Mnod_6356), UniProt B8IBW1, EC 6.3.3.3
  (7R,8S)-7,8-diammoniononanoate + CO2 + ATP = (4R,5S)-dethiobiotin + ADP + phosphate + 3 H(+) [RHEA:15805]
  Cofactors: Mg(2+)
  Location: Cytoplasm
  Function: Catalyzes a mechanistically unusual reaction, the ATP-dependent insertion of CO2 between the N7 and N8 nitrogen atoms of 7,8-diaminopelargonic acid (DAPA, also called 7,8-diammoniononanoate) to form a ureido ring.
  Evidence for the pathway: by sequence model
Step 2 of 2: Biotin synthase, gene bioB (Mnod_6069), UniProt B8IU36, EC 2.8.1.6
  (4R,5S)-dethiobiotin + (sulfur carrier)-SH + 2 reduced [2Fe-2S]-[ferredoxin] + 2 S-adenosyl-L-methionine = (sulfur carrier)-H + biotin + 2 5'-deoxyadenosine + 2 L-methionine + 2 oxidized [2Fe-2S]-[ferredoxin] [RHEA:22060]
  Cofactors: [4Fe-4S] cluster, [2Fe-2S] cluster
  Evidence for the pathway: by sequence model
